Organism: Bacillus subtilis 168
Source: DBTBS 4.1

Genes
Genes Synonyms Direction Genome position Function COG ID
yndD
+ 1907494..1909056

yndD-BAC  
yndE
+ 1909086..1910177

 
yndF
+ 1910167..1911381

 

Operon evidence: Genome analysis
Reference: Wang S, et al. (2006)

Promoters

Binding factor Regulation Location Absolute position Binding seq.(cis-element) Experimental evidence
SigG Promoter -38:+8 1907313..1907358 ACGAACATAAAAAATAGGTATACGGGAAAAATAATCCTATTAGAGA Wang S, et al. (2006): AR, Race-PCR

Terminator

Terminator sequence Absolute position Position from stop codon Free energy [kcal/mol] Downstream of
GAATCCCAAGGAAGAGAAGGAAACCTCTCTTCTCTTTTTTATGCATTTA
         >>>>>>>>>>>   <<<<<<<<<<
1911392..1911415
11..34
-13.7
yndF

Regulated operon: yndDEF
